AMP biosynthesis via salvage pathway in Myxococcus xanthus (strain DK1622)

Class: Purine metabolism

Sub-pathway: AMP from adenine
Step 1 of 1: Adenine phosphoribosyltransferase, gene apt (MXAN_5352), UniProt Q1D1H1, EC 2.4.2.7
  AMP + diphosphate = 5-phospho-alpha-D-ribose 1-diphosphate + adenine [RHEA:16609]
  Location: Cytoplasm
  Evidence for the pathway: by sequence model
